Diagram illustrating the contribution of pivotal microbial members to nitrogen transformations in the MAS system
Active bacteria driving N2O mitigation and dissimilatory nitrate reduction to ammonium in ammonia recovery bioreactors. Hop V Phan, et al. ISME J. 2025 Jan;19(1). PMC11879220, F7

Diagram illustrating the contribution of pivotal microbial members to nitrogen transformations in the MAS system. Three key pathways, nitrification, denitrification, and DNRA, with the key enzymes detected in metatranscriptomic data, are shown. The thickness of each continuous arrow indicates the transcription level of an assigned metabolic pathway of nitrogen transformation in the community. The microbial members responsible for each pathway are appended and colored according to phylum/class. The numbers in parentheses show the transcripts (> 45 TPM) of the key enzymes from each microbial member under control (left) and high DO (right) conditions. The remarkable gene upregulation under a high DO condition is highlighted by a vertical arrow
